One subsystem of iIS312, a genome-scale metabolic model of Trypanosoma cruzi Dm28c: 1 reaction and 1 gene.

1. Nitrate reductase (NADH), EC 1.7.1.2, 1.7.1.1
   H2O + NAD+ + Nitrite => H+ + NADH + Nitrate  (cytosol)
   Genes: TCDM_08466

Subsystem: *Nitrogen metabolism